Curated chemical-gene interactions, Comparative Toxicogenomics Database
Organism: Homo sapiens

The compound results in increased expression of mRNA:
- CYP1B1, HERC4, IGHG1, TMPRSS15, TPR (PMID 15219929)
- PPARGC1A (PMID 23056435)

The compound results in decreased expression of mRNA:
- CXCL11, HIRA, LAMP1 (PMID 15219929)

The compound affects the expression of mRNA:
- SLC5A6 (PMID 15561972)

The compound affects the expression of protein:
- SLC5A6 (PMID 15561972)

Interactions in context:
- [acetyl methyl tetramethyl tetralin co-treated with the compound co-treated with Pantothenic Acid co-treated with Dexamethasone co-treated with INS1 protein co-treated with 1-Methyl-3-isobutylxanthine co-treated with Thyroxine co-treated with TF protein] results in decreased expression of CIDEA mRNA (PMID 34323617)
- [acetyl methyl tetramethyl tetralin co-treated with the compound co-treated with Pantothenic Acid co-treated with Dexamethasone co-treated with INS1 protein co-treated with 1-Methyl-3-isobutylxanthine co-treated with Thyroxine co-treated with TF protein] results in increased expression of CIDEC mRNA (PMID 34323617)
- [quinoxyfen co-treated with the compound co-treated with Pantothenic Acid co-treated with Dexamethasone co-treated with INS1 protein co-treated with 1-Methyl-3-isobutylxanthine co-treated with Thyroxine co-treated with TF protein] results in increased expression of CIDEC mRNA (PMID 34323617)
- the compound results in increased expression of and results in increased activity of CYP1B1 protein (PMID 15333708)
- the compound inhibits the reaction [Cycloheximide results in increased degradation of CYP2E1 protein] (PMID 9143349)
- [Chromium co-treated with the compound] results in decreased expression of HBA1 protein modified form (PMID 17684468)
- [chromium tripicolinate co-treated with the compound] results in decreased expression of HBA1 protein modified form (PMID 17684468)
- [acetyl methyl tetramethyl tetralin co-treated with the compound co-treated with Pantothenic Acid co-treated with Dexamethasone co-treated with INS1 protein co-treated with 1-Methyl-3-isobutylxanthine co-treated with Thyroxine co-treated with TF protein] results in decreased expression of SDHA protein (PMID 34323617)
- [quinoxyfen co-treated with the compound co-treated with Pantothenic Acid co-treated with Dexamethasone co-treated with INS1 protein co-treated with 1-Methyl-3-isobutylxanthine co-treated with Thyroxine co-treated with TF protein] results in decreased expression of SDHA protein (PMID 34323617)
- 2,4-Dinitrophenol inhibits the reaction [SLC5A6 protein results in increased transport of the compound] (PMID 15561972)
- 4-Chloromercuribenzenesulfonate inhibits the reaction [SLC5A6 protein results in increased transport of the compound] (PMID 15561972)
- Azides inhibits the reaction [SLC5A6 protein results in increased transport of the compound] (PMID 15561972)
- calmidazolium inhibits the reaction [SLC5A6 protein results in increased transport of the compound] (PMID 15561972)
- chelerythrine inhibits the reaction [SLC5A6 protein results in increased transport of the compound] (PMID 15561972)
- Gramicidin inhibits the reaction [SLC5A6 protein results in increased transport of the compound] (PMID 15561972)
- Iodoacetates inhibits the reaction [SLC5A6 protein results in increased transport of the compound] (PMID 15561972)
- Ouabain inhibits the reaction [SLC5A6 protein results in increased transport of the compound] (PMID 15561972)
- Probenecid inhibits the reaction [SLC5A6 protein results in increased transport of the compound] (PMID 15561972)
- SLC5A6 protein results in increased transport of the compound (PMID 15561972)
- SLC5A6 results in increased transport of the compound (PMID 10329687)
- SLC5A6 results in increased uptake of the compound (PMID 12646417)
- Sodium affects the reaction [SLC5A6 results in increased transport of the compound] (PMID 10329687)
- Sodium promotes the reaction [SLC5A6 protein results in increased transport of the compound] (PMID 15561972)
- Staurosporine inhibits the reaction [SLC5A6 protein results in increased transport of the compound] (PMID 15561972)
- Tetradecanoylphorbol Acetate promotes the reaction [SLC5A6 protein results in increased transport of the compound] (PMID 15561972)
- Trifluoperazine inhibits the reaction [SLC5A6 protein results in increased transport of the compound] (PMID 15561972)

Effects on cell and tissue processes:
- [acetyl methyl tetramethyl tetralin co-treated with the compound co-treated with Pantothenic Acid co-treated with Dexamethasone co-treated with INS1 protein co-treated with 1-Methyl-3-isobutylxanthine co-treated with Thyroxine co-treated with TF protein] results in increased cell population proliferation, in Adipocytes, Cells, Cultured (PMID 34323617)
- [acetyl methyl tetramethyl tetralin co-treated with the compound co-treated with Pantothenic Acid co-treated with Dexamethasone co-treated with INS1 protein co-treated with 1-Methyl-3-isobutylxanthine co-treated with Thyroxine co-treated with TF protein] affects cellular lipid metabolic process, in Adipocytes, Cells, Cultured (PMID 34323617)
- [[acetyl methyl tetramethyl tetralin co-treated with the compound co-treated with Pantothenic Acid co-treated with Dexamethasone co-treated with INS1 protein co-treated with 1-Methyl-3-isobutylxanthine co-treated with Thyroxine co-treated with TF protein] affects cellular lipid metabolic process] which results in increased abundance of Lipids, in Adipocytes, Cells, Cultured (PMID 34323617)
- [quinoxyfen co-treated with the compound co-treated with Pantothenic Acid co-treated with Dexamethasone co-treated with INS1 protein co-treated with 1-Methyl-3-isobutylxanthine co-treated with Thyroxine co-treated with TF protein] affects cellular lipid metabolic process, in Adipocytes, Cells, Cultured (PMID 34323617)
- [[quinoxyfen co-treated with the compound co-treated with Pantothenic Acid co-treated with Dexamethasone co-treated with INS1 protein co-treated with 1-Methyl-3-isobutylxanthine co-treated with Thyroxine co-treated with TF protein] affects cellular lipid metabolic process] which results in increased abundance of Lipids, in Adipocytes, Cells, Cultured (PMID 34323617)
- [Rosiglitazone co-treated with the compound co-treated with Pantothenic Acid co-treated with Dexamethasone co-treated with INS1 protein co-treated with 1-Methyl-3-isobutylxanthine co-treated with Thyroxine co-treated with TF protein] affects cellular lipid metabolic process, in Adipocytes, Cells, Cultured (PMID 34323617)
- [[Rosiglitazone co-treated with the compound co-treated with Pantothenic Acid co-treated with Dexamethasone co-treated with INS1 protein co-treated with 1-Methyl-3-isobutylxanthine co-treated with Thyroxine co-treated with TF protein] affects cellular lipid metabolic process] which results in increased abundance of Lipids, in Adipocytes, Cells, Cultured (PMID 34323617)
- [the compound co-treated with Pantothenic Acid co-treated with Dexamethasone co-treated with INS1 protein co-treated with 1-Methyl-3-isobutylxanthine co-treated with Thyroxine co-treated with TF protein] results in increased fat cell differentiation, in Adipocytes, Cells, Cultured (PMID 34323617)
- [acetyl methyl tetramethyl tetralin co-treated with the compound co-treated with Pantothenic Acid co-treated with Dexamethasone co-treated with INS1 protein co-treated with 1-Methyl-3-isobutylxanthine co-treated with Thyroxine co-treated with TF protein] affects fatty acid transport, in Adipocytes, Cells, Cultured (PMID 34323617)
- [[acetyl methyl tetramethyl tetralin co-treated with the compound co-treated with Pantothenic Acid co-treated with Dexamethasone co-treated with INS1 protein co-treated with 1-Methyl-3-isobutylxanthine co-treated with Thyroxine co-treated with TF protein] affects fatty acid transport] which results in decreased import of Fatty Acids, in Adipocytes, Cells, Cultured (PMID 34323617)
- [quinoxyfen co-treated with the compound co-treated with Pantothenic Acid co-treated with Dexamethasone co-treated with INS1 protein co-treated with 1-Methyl-3-isobutylxanthine co-treated with Thyroxine co-treated with TF protein] affects fatty acid transport, in Adipocytes, Cells, Cultured (PMID 34323617)
- [[quinoxyfen co-treated with the compound co-treated with Pantothenic Acid co-treated with Dexamethasone co-treated with INS1 protein co-treated with 1-Methyl-3-isobutylxanthine co-treated with Thyroxine co-treated with TF protein] affects fatty acid transport] which results in decreased import of Fatty Acids, in Adipocytes, Cells, Cultured (PMID 34323617)
- [Rosiglitazone co-treated with the compound co-treated with Pantothenic Acid co-treated with Dexamethasone co-treated with INS1 protein co-treated with 1-Methyl-3-isobutylxanthine co-treated with Thyroxine co-treated with TF protein] affects fatty acid transport, in Adipocytes, Cells, Cultured (PMID 34323617)
- [[Rosiglitazone co-treated with the compound co-treated with Pantothenic Acid co-treated with Dexamethasone co-treated with INS1 protein co-treated with 1-Methyl-3-isobutylxanthine co-treated with Thyroxine co-treated with TF protein] affects fatty acid transport] which results in increased import of Fatty Acids, in Adipocytes, Cells, Cultured (PMID 34323617)
- [acetyl methyl tetramethyl tetralin co-treated with the compound co-treated with Pantothenic Acid co-treated with Dexamethasone co-treated with INS1 protein co-treated with 1-Methyl-3-isobutylxanthine co-treated with Thyroxine co-treated with TF protein] results in decreased mitochondrion organization, in Adipocytes, Cells, Cultured (PMID 34323617)
- [[acetyl methyl tetramethyl tetralin co-treated with the compound co-treated with Pantothenic Acid co-treated with Dexamethasone co-treated with INS1 protein co-treated with 1-Methyl-3-isobutylxanthine co-treated with Thyroxine co-treated with TF protein] results in decreased mitochondrion organization] which results in decreased expression of SDHA protein, in Adipocytes, Cells, Cultured (PMID 34323617)
- [quinoxyfen co-treated with the compound co-treated with Pantothenic Acid co-treated with Dexamethasone co-treated with INS1 protein co-treated with 1-Methyl-3-isobutylxanthine co-treated with Thyroxine co-treated with TF protein] results in decreased mitochondrion organization, in Adipocytes, Cells, Cultured (PMID 34323617)
- [[quinoxyfen co-treated with the compound co-treated with Pantothenic Acid co-treated with Dexamethasone co-treated with INS1 protein co-treated with 1-Methyl-3-isobutylxanthine co-treated with Thyroxine co-treated with TF protein] results in decreased mitochondrion organization] which results in decreased expression of SDHA protein, in Adipocytes, Cells, Cultured (PMID 34323617)
- [Dexamethasone co-treated with INS protein co-treated with 1-Methyl-3-isobutylxanthine co-treated with Pantothenic Acid co-treated with the compound] results in increased positive regulation of cell fate commitment, in Adipose Tissue, White, Stromal Cells (PMID 30133442)
- [[Dexamethasone co-treated with INS protein co-treated with 1-Methyl-3-isobutylxanthine co-treated with Pantothenic Acid co-treated with the compound] results in increased positive regulation of cell fate commitment] which results in increased white fat cell differentiation, in Adipose Tissue, White, Stromal Cells (PMID 30133442)

Compound: Biotin (MeSH D001710)
